Participants:
- 3-hydroxyisopentadecanoyl-CoA [3-hydroxyisopentadecanoyl-CoA(4−)]: CHEBI:71435; formula C36H60N7O18P3S, charge -4; SMILES CC(C)CCCCCCCCCC(O)CC(=O)SCCNC(=O)CCNC(=O)[C@H](O)C(C)(C)COP(=O)([O-])OP(=O)([O-])OC[C@H]1O[C@@H](n2cnc3c(N)ncnc32)[C@H](O)[C@@H]1OP(=O)([O-])[O-]
- (2E)-13-methyltetradecenoyl-CoA [(E)-isopentadec-2-enoyl-CoA(4−)]: CHEBI:71460; formula C36H58N7O17P3S, charge -4; SMILES CC(C)CCCCCCCCC/C=C/C(=O)SCCNC(=O)CCNC(=O)[C@H](O)C(C)(C)COP(=O)([O-])OP(=O)([O-])OC[C@H]1O[C@@H](n2cnc3c(N)ncnc32)[C@H](O)[C@@H]1OP(=O)([O-])[O-]
- H2O [water]: CHEBI:15377; formula H2O, charge 0; SMILES O
Reaction SMILES (left to right): CC(C)CCCCCCCCCC(O)CC(=O)SCCNC(=O)CCNC(=O)[C@H](O)C(C)(C)COP(=O)([O-])OP(=O)([O-])OC[C@H]1O[C@@H](N2C=NC3=C2N=CN=C3N)[C@H](O)[C@@H]1OP(=O)([O-])[O-]>>CC(C)CCCCCCCCC/C=C/C(=O)SCCNC(=O)CCNC(=O)[C@H](O)C(C)(C)COP(=O)([O-])OP(=O)([O-])OC[C@H]1O[C@@H](N2C=NC3=C2N=CN=C3N)[C@H](O)[C@@H]1OP(=O)([O-])[O-].[H]O[H]
Status: approved, chemically balanced.

These participants make up RHEA:35355: 3-hydroxyisopentadecanoyl-CoA = (2E)-13-methyltetradecenoyl-CoA + H2O
Gene Ontology function: GO:0018812 3-hydroxyacyl-CoA dehydratase activity
Specific form of: a 3-hydroxy-fatty acyl-CoA = a (2E)-enoyl-CoA + H2O (RHEA:33767)
